# protein-ribulosamine 3-kinase
KEGG ortholog K15523
Symbol: FN3KRP
EC: 2.7.1.172

[Functional classification]
- KEGG Orthology (KO) > Not Included in Pathway or Brite > Unclassified: metabolism > Enzymes with EC numbers
- Enzymes > 2. Transferases > 2.7  Transferring phosphorus-containing groups > 2.7.1  Phosphotransferases with an alcohol group as acceptor > 2.7.1.172  protein-ribulosamine 3-kinase

[Genes in model organisms]
- Homo sapiens (human): FN3KRP
- Mus musculus (house mouse): Fn3krp
- Caenorhabditis elegans (nematode): Y116A8C.25
- Arabidopsis thaliana (thale cress): AT3G61080
- Rattus norvegicus (rat): Fn3krp
- Danio rerio (zebrafish): fn3krp
- Oryza sativa japonica (Japanese rice): OsJ_09183

[References]
- Collard F et al. A mammalian protein homologous to fructosamine-3-kinase is a ketosamine-3-kinase acting on psicosamines and ribulosamines but not on fructosamines. Diabetes 52:2888-95 (2003) doi:10.2337/diabetes.52.12.2888
